Organism: Homo sapiens

Components:
1. NPHP1 (Nephrocystin-1, UniProt O15259)
2. NPHP4 (Nephrocystin-4, UniProt O75161)
3. RPGRIP1L (Protein fantom, UniProt Q68CZ1)

Disease: Joubert syndrome (JS) is characterized by congenital malformation of the brainstem and agenesis or hypoplasia of the cerebellar vermis leading to an abnormal respiratory pattern, nystagmus, hypotonia, ataxia, and delay in achieving motor milestones. [ Orphanet : 475 ]; Progressive tubulointerstitial injury, inherited in an autosomal recessive pattern, caused by mutations in genes involved in ciliary function, which may result in an end stage renal failure. [ NCIT : P378 ]; Senior-Loken syndrome (SLSN) is a very rare autosomal recessive oculo-renal disease characterized by the association of nephronophthisis (NPHP), a chronic kidney disease, with retinal dystrophy. [ Orphanet : 3156 ]
Reactome: R-HSA-5626668
Evidence: biological system reconstruction evidence based on inference from background scientific knowledge used in manual assertion (ECO:0005547)
References: PMID 28401750, PMID 17558407

Complex: NPHP transition zone complex
Complex Portal accession: CPX-2806
Also called: NPHP1-4-8 module

Part of the transition zone, a barrier located at the base of cilia which separates the interior and exterior of cilia. The transition zone is characterized by Y-shaped structures that span from the axoneme to the ciliary membrane and comprises of the MKS and NPHP modules.

Gene Ontology: NPHP complex (GO:1990957); ciliary transition zone (GO:0035869); protein localization to ciliary transition zone (GO:1904491)